A compound

Properties
* Formula: C33H42N4O6
* Exact mass: 590.3104
* Mol weight: 590.71

Reactions
* 2 I-Urobilinogen + Oxygen <=> 2 this compound + 2 H2O (R06254)

Pathways
* Porphyrin metabolism (map00860)

Name of this compound: Urobilin
KEGG compound C05794
Also called: I-Urobilin

Cross-references
* CAS: 1856-98-0
* PubChem: 8089
* ChEBI: 181920 36378
* J-GLOBAL: J31.894I
